Fructose-bisphosphate aldolase (gene FBPA, UniProt Q9GP32, HMDBP13212)

Organism: Echinococcus multilocularis
EC: 4.1.2.13
Domains: Glycolytic (PF00274)

Pathways:
glycolysis

Gene Ontology:
Biological process: glycolysis
Molecular function: fructose-bisphosphate aldolase activity